# USADEL_DIURNAL-CYCLE-SUC_DN

Organism: Arabidopsis thaliana
Source: PlantGSEA

Repressed-group in Slightly later in the diurnal cycle >2-fold changes within 30 min after adding 15 mM Suc to C-starved seedlings was extracted from Osuna et al. (2007). (Table II PubmedID:18305208)

Genes (42):
- ACHT4 (atypical CYS HIS rich thioredoxin 4)
- AT1G23390 (Kelch repeat-containing F-box family protein)
- AT1G49500 (transcription initiation factor TFIID subunit 1b-like protein)
- AT1G54740 (FANTASTIC four-like protein (DUF3049))
- AT1G80440 (Galactose oxidase/kelch repeat superfamily protein)
- AT2G17880 (Chaperone DnaJ-domain superfamily protein)
- AT2G20670 (sugar phosphate exchanger, putative (DUF506))
- AT2G24550 (major centromere autoantigen B-like protein)
- AT2G25200 (hypothetical protein (DUF868))
- AT2G27830 (uncharacterized protein)
- AT3G07310 (phosphoserine aminotransferase, putative (DUF760))
- AT3G07350 (sulfate/thiosulfate import ATP-binding protein, putative (DUF506))
- AT3G15450 (aluminum induced protein with YGL and LRDR motifs)
- AT3G26510 (Octicosapeptide/Phox/Bem1p family protein)
- AT3G49790 (Carbohydrate-binding protein)
- AT3G62950 (Thioredoxin superfamily protein)
- AT4G05070 (Wound-responsive family protein)
- AT4G15680 (Thioredoxin superfamily protein)
- AT4G15700 (Thioredoxin superfamily protein)
- AT4G18340 (Glycosyl hydrolase superfamily protein)
- AT4G33666 (uncharacterized protein)
- AT5G08350 (GRAM domain-containing protein / ABA-responsive protein-like protein)
- AT5G11070 (uncharacterized protein)
- AT5G22920 (CHY-type/CTCHY-type/RING-type Zinc finger protein)
- AT5G60680 (transcription initiation factor TFIID subunit (Protein of unknown function, DUF584))
- AT5G61590 (Integrase-type DNA-binding superfamily protein)
- AT5G65660 (hydroxyproline-rich glycoprotein family protein)
- ATCTH (Zinc finger C-x8-C-x5-C-x3-H type family protein)
- ATG8E (AUTOPHAGY 8E)
- bZIP1 (basic leucine-zipper 1)
- HBI1 (basic helix-loop-helix (bHLH) DNA-binding superfamily protein)
- HSPRO2 (ortholog of sugar beet HS1 PRO-1 2)
- J8 (Chaperone DnaJ-domain superfamily protein)
- NAP (NAC-like, activated by AP3/PI)
- PGL1 (6-phosphogluconolactonase 1)
- PP2-A13 (phloem protein 2-A13)
- RAV1 (uncharacterized protein)
- TBL10 (trichome birefringence-like protein (DUF828))
- TEM1 (AP2/B3 transcription factor family protein)
- TPS10 (trehalose phosphate synthase)
- TPS11 (trehalose phosphatase/synthase 11)
- TPS8 (trehalose-6-phosphatase synthase S8)

Collection: Literature
